Caption: Hydrogen sulfide (H2S) and nitric oxide (NO) are generated by enzymatic and non-enzymatic pathways. Non-enzymatic production of H2S in the vessels, shown in the boxes, has not yet been fully understood. NO is produced by nitrate/nitrite pathway which can be enzymatic or non-enzymatic. In endothelial cells, vasoconstrictor agonists through phospholipase Cβ (PLCβ)/ inositol-3-phosphate (IP3) and diacylglycerol (DAG) pathways increase [Ca2+]i and cause formation of calcium-calmodulin (CaM). CaM stimulates both endothelial NO synthase (eNOS) and cystathionine γ-lyase (CSE) that generate NO and H2S, respectively. H2S can increase eNOS activity and therefore NO production directly or through Akt activation. NO increases CSE activity and expression and enhances H2S production. H2S is also produced in periadventitial adipose tissue (PAT) by CSE and cystathionine-beta-synthase (CBS). Cys, Cysteine; HCY, homocysteine; NH3, ammonia; 3-MP, 3-mercaptopyruvate; 3-MST, 3-mercaptopyruvate sulfuretransferase; CAT, cysteine aminotransferase; α-KG, α-ketoglutarate.
Paper: Regulation of vascular tone homeostasis by NO and H2S: Implications in hypertension. Sevda Gheibi, et al. Biochem Pharmacol. ;149:42-59. PMC5866223, F1
Pathway figure: Regulation of vascular tone homeostasis by NO and H2S: Implications in hypertension
